Subunit: E5BBQ0
Organism: Homo sapiens

Complexes listed under this subunit:
1. E5BBQ0 x2 [PDB; PDB:3kzy]